MNXR184686: heparanase

Reaction: Short-Heparan-Fragments (MNXM727887) = GlcA-n-6-O-sulfoGlcNS (MNXM731891) + H2O (WATER)
Not balanced or not checked.
EC numbers: 3.2.1.166 (heparanase)

The same reaction in each source database:
- ModelSEED rxn42580: H2O + GlcA-n-6-O-sulfoGlcNS = Short-Heparan-Fragments
